Relations of Homo sapiens TGFB1 in Comparative Toxicogenomics Database, through Pathway Commons (part 2 of 4)
Gene-to-gene relations here were derived automatically, often by joining two papers through a shared chemical. They need not mean that one gene acts on the other.

TGFB1 controls expression of APOD [PMID 30165855]; APOL1 [PMID 30165855]; APOL3 [PMID 30165855]; APOL6 [PMID 30165855]; AQP3 [PMID 30165855]; AR [PMID 30165855]; AREG [PMID 30165855]; ARFGAP1 [PMID 30165855]; ARFGEF3 [PMID 30165855]; ARG2 [PMID 30165855]; ARHGAP31 [PMID 30165855]; ARHGAP40 [PMID 30165855]; ARHGAP8 [PMID 30165855]; ARHGEF10 [PMID 30165855]; ARHGEF16 [PMID 30165855]; ARHGEF18 [PMID 30165855]; ARHGEF25 [PMID 30165855]; ARHGEF37 [PMID 30165855]; ARHGEF4 [PMID 30165855]; ARHGEF40 [PMID 30165855]; ARID3A [PMID 30165855]; ARID5B [PMID 30165855]; ARL4C [PMID 30165855]; ARMC9 [PMID 30165855]; ARMCX2 [PMID 30165855].
TGFB1 controls expression of ARMH4 [PMID 30165855]; ARRB2 [PMID 30165855]; ARRDC1 [PMID 30165855]; ARSI [PMID 30165855]; ARVCF [PMID 30165855]; ASAP1 [PMID 30165855]; ASAP2 [PMID 30165855]; ASB2 [PMID 21768398]; ASCL2 [PMID 30165855]; ASL [PMID 30165855]; ASNS [PMID 30165855]; ASPHD1 [PMID 30165855]; ASPHD2 [PMID 30165855]; ASS1 [PMID 30165855]; ATAD3C [PMID 30165855]; ATF3 [PMID 38282657]; ATG10; ATOH8 [PMID 30165855]; ATOSB [PMID 30165855]; ATP2C2 [PMID 30165855]; ATP5MG [PMID 20864298]; ATP6V0E2 [PMID 30165855]; ATP6V1B1 [PMID 30165855]; ATP8A1 [PMID 30165855]; ATP8A2 [PMID 30165855].
TGFB1 controls expression of ATP8B1 [PMID 30165855]; ATP8B3 [PMID 30165855]; ATXN1 [PMID 30165855]; AVEN [PMID 30165855]; AVPI1 [PMID 30165855]; AZIN2 [PMID 30165855]; B3GALT5 [PMID 30165855]; B3GLCT [PMID 30165855]; B3GNT8 [PMID 30165855]; B4GALNT1 [PMID 30165855]; BACH2 [PMID 30165855]; BAD [PMID 22915474]; BAK1 [PMID 28689299]; BAMBI; BARX2 [PMID 30165855]; BASP1 [PMID 20864298]; BAX [PMID 22915474, 35142421]; BBLN [PMID 30165855]; BBOX1 [PMID 30165855]; BCAM [PMID 30165855]; BCAT2 [PMID 30165855]; BCL2 [PMID 28689299, 35142421]; BCL6 [PMID 30165855]; BECN1; BEX2 [PMID 30165855].
TGFB1 controls expression of BGN [PMID 30165855]; BHLHE40 [PMID 30165855]; BHLHE41 [PMID 30165855]; BICDL2 [PMID 30165855]; BID [PMID 30165855]; BIK [PMID 30165855]; BIRC3 [PMID 30165855]; BLNK [PMID 30165855]; BLTP3A [PMID 30165855]; BMERB1 [PMID 30165855]; BMF [PMID 30165855]; BMP1 [PMID 30165855]; BMP8A [PMID 30165855]; BMP8B [PMID 30165855]; BMPR2 [PMID 30165855]; BOC [PMID 30165855]; BRSK1 [PMID 30165855]; BSPRY [PMID 30165855]; BST2 [PMID 30165855]; BTBD18 [PMID 30165855]; BTBD19 [PMID 30165855]; BTC [PMID 30165855]; BTG2 [PMID 30165855]; BTN3A2 [PMID 30165855]; BUB1B-PAK6 [PMID 30165855].
TGFB1 controls expression of BVES [PMID 30165855]; BZW2 [PMID 30165855]; C1QL1 [PMID 30165855]; C1QTNF2 [PMID 30165855]; C1R [PMID 30165855]; C1RL [PMID 30165855]; C1orf116 [PMID 30165855]; C3 [PMID 30165855]; C4A [PMID 30165855]; C4B [PMID 30165855]; CA11 [PMID 30165855]; CA12 [PMID 30165855]; CA8 [PMID 30165855]; CA9 [PMID 30165855]; CABLES1 [PMID 30165855]; CACNA1G [PMID 30165855]; CACNA1I [PMID 30165855]; CADM4 [PMID 30165855]; CALD1 [PMID 20864298, 30165855]; CALML3 [PMID 30165855]; CALML5 [PMID 30165855]; CALR [PMID 20864298]; CALU [PMID 30165855]; CAMK2B [PMID 30165855]; CAMK2D [PMID 30165855].
TGFB1 controls expression of CAMK2N2 [PMID 30165855]; CAMK4 [PMID 30165855]; CAPN2 [PMID 30165855]; CAPN5 [PMID 30165855]; CAPN6 [PMID 30165855]; CAPN8 [PMID 30165855]; CAPRIN2 [PMID 30165855]; CAPS2 [PMID 30165855]; CARD14 [PMID 30165855]; CARD16 [PMID 30165855]; CASKIN1 [PMID 30165855]; CASP1 [PMID 30165855]; CASP10 [PMID 30165855]; CASP3 [PMID 28342888, 35142421]; CASP4 [PMID 30165855]; CASP8 [PMID 28342888]; CASP9 [PMID 28342888, 30165855, 35142421]; CASTOR1 [PMID 30165855]; CASTOR3P [PMID 30165855]; CASZ1 [PMID 30165855]; CAT; CAVIN2 [PMID 30165855]; CAVIN3 [PMID 30165855]; CBLC [PMID 30165855]; CBX2 [PMID 30165855].
TGFB1 controls expression of CBX7 [PMID 30165855]; CCBE1 [PMID 30165855]; CCDC102B [PMID 30165855]; CCDC106 [PMID 30165855]; CCDC121 [PMID 30165855]; CCDC184 [PMID 30165855]; CCDC3 [PMID 30165855]; CCDC71L [PMID 30165855]; CCDC74A [PMID 30165855]; CCDC74B [PMID 30165855]; CCDC80 [PMID 30165855]; CCDC82 [PMID 30165855]; CCDC88C [PMID 30165855]; CCDC9B [PMID 30165855]; CCL2 [PMID 21693323, 30165855]; CCL20 [PMID 30165855]; CCL3 [PMID 21693323]; CCL5 [PMID 21768398]; CCN1 [PMID 30165855]; CCN2 [PMID 26129822, 27682480, 30165855]; CCN5 [PMID 30165855]; CCNA1 [PMID 30165855]; CCNA2; CCND1; CD101 [PMID 30165855].
TGFB1 controls expression of CD14 [PMID 15988048, 30165855]; CD151 [PMID 30165855]; CD38 [PMID 21768398]; CD44 [PMID 30165855]; CD55 [PMID 30165855]; CD59 [PMID 30165855]; CD82 [PMID 30165855]; CD96 [PMID 30165855]; CD99L2 [PMID 30165855]; CDA [PMID 30165855]; CDC25B [PMID 30165855]; CDC42BPG [PMID 30165855]; CDC42EP2 [PMID 30165855]; CDC42EP4 [PMID 30165855]; CDH1 [PMID 20696222, 21829520, 24727557, 26685284, 26701723, 29113749 and 6 more]; CDH11 [PMID 30165855]; CDH12; CDH13 [PMID 30165855]; CDH2 [PMID 26701723, 30165855, 33617803, 35366062]; CDHR1 [PMID 30165855]; CDK14 [PMID 30165855]; CDK5R1 [PMID 30165855]; CDK5R2 [PMID 30165855]; CDKN1A [PMID 14979923, 16242776, 17700525]; CDKN1C [PMID 30165855].
TGFB1 controls expression of CDKN2B [PMID 30165855]; CDYL2 [PMID 30165855]; CEBPA [PMID 16380219, 30165855]; CEBPD [PMID 30165855]; CEL [PMID 30165855]; CELF2 [PMID 30165855, 38282657]; CELSR2 [PMID 30165855]; CELSR3 [PMID 30165855]; CEP112 [PMID 30165855]; CEP170 [PMID 30165855]; CERCAM [PMID 30165855]; CERKL [PMID 30165855]; CERS4 [PMID 30165855]; CFAP20DC [PMID 30165855]; CFAP300 [PMID 30165855]; CFAP45 [PMID 30165855]; CFAP74 [PMID 30165855]; CFB [PMID 30165855]; CFD [PMID 30165855]; CFH [PMID 30165855]; CFLAR [PMID 16242776]; CGB2 [PMID 30165855]; CGB5 [PMID 30165855]; CGB7 [PMID 30165855]; CGB8 [PMID 30165855].
TGFB1 controls expression of CGN [PMID 30165855]; CGNL1 [PMID 30165855]; CHADL [PMID 30165855]; CHGB [PMID 30165855]; CHI3L1 [PMID 30165855]; CHML [PMID 30165855]; CHPF2 [PMID 30165855]; CHRNB4 [PMID 30165855]; CHST1 [PMID 30165855]; CHST10 [PMID 30165855]; CHST11 [PMID 30165855]; CHST15 [PMID 30165855]; CHST2 [PMID 30165855]; CHST4 [PMID 30165855]; CIMAP1B [PMID 30165855]; CITED2 [PMID 30165855]; CKAP4 [PMID 30165855]; CKB [PMID 30165855]; CKMT1B [PMID 30165855]; CLCA2 [PMID 30165855]; CLCF1 [PMID 30165855]; CLDN1 [PMID 30165855]; CLDN16 [PMID 30165855]; CLDN19 [PMID 30165855]; CLDN3 [PMID 30165855].
TGFB1 controls expression of CLDN4 [PMID 30165855]; CLDN7 [PMID 30165855]; CLEC18A [PMID 30165855]; CLIP4 [PMID 30165855]; CLMN [PMID 30165855]; CLTCL1 [PMID 30165855]; CLTRN [PMID 30165855]; CLU [PMID 30165855]; CLYBL [PMID 30165855]; CMBL [PMID 30165855]; CMTM3 [PMID 30165855]; CMTM8 [PMID 30165855]; CMYA5 [PMID 30165855]; CNKSR3 [PMID 30165855]; CNN1 [PMID 18607632]; CNPY2 [PMID 30165855]; CNPY4 [PMID 30165855]; CNR1 [PMID 30165855]; CNR2; CNTFR [PMID 30165855]; COBL [PMID 30165855]; COL13A1 [PMID 30165855]; COL16A1 [PMID 30165855]; COL17A1 [PMID 30165855]; COL1A1 [PMID 20864298, 30165855].
TGFB1 controls expression of COL1A2 [PMID 30165855, 35366062]; COL21A1 [PMID 30165855]; COL22A1 [PMID 30165855]; COL27A1 [PMID 30165855]; COL3A1; COL4A1 [PMID 8135774, 30165855]; COL4A2 [PMID 30165855]; COL5A1 [PMID 30165855]; COL5A2 [PMID 30165855]; COL6A1 [PMID 30165855]; COL6A2 [PMID 30165855]; COL6A3 [PMID 30165855]; COL7A1 [PMID 30165855]; COL8A1 [PMID 30165855]; COL9A2 [PMID 30165855]; COL9A3 [PMID 30165855]; CORO2B [PMID 30165855]; CORO6 [PMID 30165855]; CPA4 [PMID 30165855]; CPEB4 [PMID 38282657]; CPLANE2 [PMID 30165855]; CPT2 [PMID 30165855]; CPVL [PMID 30165855]; CRABP2 [PMID 30165855]; CRACDL [PMID 30165855].
TGFB1 controls expression of CRB3 [PMID 30165855]; CREB3L1 [PMID 30165855]; CREB5 [PMID 30165855]; CREG1 [PMID 30165855]; CRELD1 [PMID 30165855]; CRIP1 [PMID 30165855]; CRISPLD2 [PMID 30165855]; CRLF1 [PMID 30165855]; CRYAB [PMID 20864298]; CRYBG2 [PMID 30165855]; CSF1R [PMID 30165855]; CSF2 [PMID 30165855]; CSF3 [PMID 30165855]; CSKMT [PMID 30165855]; CSRNP1 [PMID 30165855]; CST6 [PMID 30165855]; CSTA [PMID 30165855]; CTH [PMID 30165855]; CTHRC1 [PMID 30165855]; CTIF [PMID 30165855]; CTNNB1 [PMID 26685284]; CTSB [PMID 30165855]; CTSD [PMID 30165855]; CTSF [PMID 30165855]; CTSH [PMID 30165855].
TGFB1 controls expression of CTSK [PMID 30165855]; CTSZ [PMID 30165855]; CTTNBP2 [PMID 30165855]; CUX2 [PMID 30165855]; CX3CL1 [PMID 30165855]; CXADR [PMID 30165855]; CXCL10 [PMID 21693323, 30165855]; CXCL11 [PMID 30165855]; CXCL14 [PMID 30165855]; CXCL16 [PMID 30165855]; CXCL2 [PMID 30165855]; CXCL5 [PMID 30165855]; CXCR2 [PMID 30165855]; CXCR4 [PMID 33617803]; CXXC5 [PMID 30165855]; CYB5A [PMID 30165855]; CYB5D2 [PMID 30165855]; CYBA; CYCS [PMID 35142421]; CYFIP2 [PMID 30165855]; CYP11A1; CYP17A1 [PMID 15625562]; CYP1A1 [PMID 9145908, 9405238, 11728381, 30165855, 31887333]; CYP1A2 [PMID 35366062]; CYP1B1 [PMID 9145908, 9405238, 21406171, 30165855, 31887333].
TGFB1 controls expression of CYP24A1 [PMID 30165855]; CYP26B1 [PMID 30165855]; CYP27A1; CYP27C1 [PMID 30165855]; CYP2B6 [PMID 35366062]; CYP2C19 [PMID 35366062]; CYP2C9 [PMID 35366062]; CYP2S1 [PMID 30165855]; CYP3A4 [PMID 35366062]; CYP4B1 [PMID 30165855]; CYP4V2 [PMID 30165855]; CYP4X1 [PMID 30165855]; CYRIA [PMID 30165855]; CYSRT1 [PMID 30165855]; CYSTM1 [PMID 30165855]; CYTH1 [PMID 30165855]; DAAM1 [PMID 30165855]; DAAM2 [PMID 30165855]; DAB2 [PMID 30165855]; DACT1 [PMID 30165855]; DAG1 [PMID 30165855]; DAGLA [PMID 30165855]; DAPK1 [PMID 30165855]; DBN1 [PMID 30165855]; DBNDD1 [PMID 30165855].
TGFB1 controls expression of DBNDD2 [PMID 30165855]; DBP [PMID 30165855]; DCBLD1 [PMID 30165855]; DCBLD2 [PMID 30165855]; DCDC2 [PMID 30165855]; DCXR [PMID 30165855]; DDAH1 [PMID 30165855]; DDAH2 [PMID 30165855]; DDIT3 [PMID 38282657]; DDX60 [PMID 30165855]; DENND1C [PMID 30165855]; DENND2B [PMID 30165855]; DENND2D [PMID 30165855]; DERL3 [PMID 30165855]; DGKA [PMID 30165855]; DGKI [PMID 30165855]; DHRS13 [PMID 30165855]; DHRS2 [PMID 30165855]; DHRS3 [PMID 30165855]; DHTKD1 [PMID 30165855]; DIRAS1 [PMID 30165855]; DISP2 [PMID 30165855]; DIXDC1 [PMID 30165855]; DLC1 [PMID 30165855]; DLGAP4 [PMID 30165855].
TGFB1 controls expression of DLK2 [PMID 30165855]; DLX1 [PMID 30165855]; DLX2 [PMID 30165855]; DLX3 [PMID 30165855]; DMBT1 [PMID 30165855]; DMGDH [PMID 30165855]; DMTN [PMID 30165855]; DNAH11 [PMID 30165855]; DNAH5 [PMID 30165855]; DNAJB5 [PMID 30165855]; DNAJB9 [PMID 30165855]; DNAJC3 [PMID 30165855]; DNAJC6 [PMID 30165855]; DNALI1 [PMID 30165855]; DNER [PMID 30165855]; DNM1 [PMID 30165855]; DNMBP [PMID 30165855]; DOCK10 [PMID 30165855]; DOCK2 [PMID 30165855]; DOCK4 [PMID 30165855]; DOK3 [PMID 30165855]; DOP1B [PMID 30165855]; DPP4 [PMID 30165855]; DPP9 [PMID 30165855]; DPYD [PMID 30165855].
TGFB1 controls expression of DPYSL3 [PMID 30165855]; DSC3 [PMID 30165855]; DSCAM [PMID 30165855]; DSG3 [PMID 30165855]; DTWD2 [PMID 30165855]; DTX4 [PMID 30165855]; DUOX1 [PMID 30165855]; DUSP10 [PMID 30165855]; DUSP4 [PMID 30165855]; DUSP5 [PMID 30165855]; DUSP6 [PMID 30165855]; DUSP9 [PMID 30165855]; DYSF [PMID 30165855]; DZIP1L [PMID 30165855]; E2F1 [PMID 12417722]; E2F2 [PMID 30165855]; E2F7 [PMID 30165855]; E2F8 [PMID 30165855]; EBF4 [PMID 30165855]; EBI3 [PMID 21768398]; EBPL [PMID 30165855]; ECH1 [PMID 30165855]; ECI1 [PMID 30165855]; ECM1 [PMID 30165855]; EDEM3 [PMID 38282657].
TGFB1 controls expression of EDN1 [PMID 22796455, 30165855]; EDN2 [PMID 30165855]; EEIG2 [PMID 30165855]; EFEMP2 [PMID 30165855]; EFNA1 [PMID 30165855]; EFNB2 [PMID 30165855]; EFR3B [PMID 30165855]; EGLN1 [PMID 21134392]; EGLN3 [PMID 30165855]; EHD3 [PMID 30165855]; EHF [PMID 30165855]; ELF3 [PMID 30165855]; ELK3 [PMID 30165855]; ELL3 [PMID 30165855]; EML1 [PMID 30165855]; EML2 [PMID 30165855]; EMP2 [PMID 30165855]; ENC1 [PMID 30165855]; ENG [PMID 30165855]; ENKUR [PMID 30165855]; ENPP4 [PMID 30165855]; ENTPD1 [PMID 27783946]; ENTPD2 [PMID 30165855]; ENTPD3 [PMID 30165855]; ENTPD8 [PMID 30165855].
TGFB1 controls expression of EOMES [PMID 30165855]; EPAS1 [PMID 30165855]; EPB41L4B [PMID 30165855]; EPCAM [PMID 30165855]; EPDR1 [PMID 30165855]; EPHB2 [PMID 30165855]; EPHB6 [PMID 30165855]; EPHX1 [PMID 30165855]; EPHX2; EPN3 [PMID 30165855]; EPPK1 [PMID 30165855]; EPS8 [PMID 30165855]; ERBB3 [PMID 30165855]; EREG [PMID 30165855]; ERRFI1 [PMID 30165855]; ESM1 [PMID 30165855]; ESPN [PMID 30165855]; ESR1 [PMID 30165855]; ESRP2 [PMID 30165855]; ESRRA [PMID 30165855]; ETFDH [PMID 30165855]; ETS1 [PMID 30165855]; ETV1 [PMID 30165855]; ETV4 [PMID 30165855]; ETV5 [PMID 30165855].
TGFB1 controls expression of ETV7 [PMID 30165855]; EVA1A [PMID 30165855]; EVA1C [PMID 30165855]; EXOC6 [PMID 30165855]; F2RL1 [PMID 30165855]; F3 [PMID 30165855]; FA2H [PMID 30165855]; FABP4 [PMID 20206132]; FAM114A1 [PMID 30165855]; FAM124A [PMID 30165855]; FAM149A [PMID 30165855]; FAM151B [PMID 30165855]; FAM167A [PMID 30165855]; FAM171A1 [PMID 30165855]; FAM171A2 [PMID 30165855]; FAM181B [PMID 30165855]; FAM210B [PMID 30165855]; FAM219A [PMID 30165855]; FAM221A [PMID 30165855]; FAM83A [PMID 30165855]; FAM83E [PMID 30165855]; FAM8A1 [PMID 30165855]; FANCE [PMID 30165855]; FAP [PMID 30165855]; FASLG [PMID 20145137].
TGFB1 controls expression of FAT1 [PMID 30165855]; FAXDC2 [PMID 30165855]; FBLIM1 [PMID 30165855]; FBLN5 [PMID 30165855]; FBLN7 [PMID 30165855]; FBN1; FBXL7 [PMID 30165855]; FBXO6 [PMID 30165855]; FCRLA [PMID 30165855]; FDXR [PMID 30165855]; FERMT1 [PMID 30165855]; FGD3 [PMID 30165855]; FGF1 [PMID 30165855]; FGF2; FGF5 [PMID 30165855]; FGFBP1 [PMID 30165855]; FGFR3 [PMID 30165855]; FHL3 [PMID 30165855]; FHOD1 [PMID 30165855]; FHOD3 [PMID 30165855]; FIBCD1 [PMID 30165855]; FIBIN [PMID 30165855]; FILIP1L [PMID 30165855]; FKBP1A [PMID 20864298, 30165855]; FKBP1C [PMID 30165855].
TGFB1 controls expression of FLG [PMID 30165855]; FLI1 [PMID 30165855]; FLNA [PMID 30165855]; FLNB [PMID 30165855]; FLNC [PMID 30165855]; FLOT2 [PMID 30165855]; FLRT2 [PMID 30165855]; FLRT3 [PMID 30165855]; FLVCR2 [PMID 30165855]; FMNL3 [PMID 30165855]; FMOD [PMID 30165855]; FN1 [PMID 8135774, 22915474, 26701723, 29113749, 30165855, 30609805 and 1 more]; FN3K [PMID 30165855]; FNDC3B [PMID 30165855]; FNDC4 [PMID 30165855]; FOLR1 [PMID 30165855]; FOS [PMID 30165855]; FOSB; FOXA1 [PMID 30165855]; FOXA2 [PMID 30165855]; FOXC2 [PMID 30165855]; FOXD1 [PMID 30165855]; FOXE1 [PMID 30165855]; FOXL1 [PMID 30165855]; FOXN1 [PMID 30165855].
TGFB1 controls expression of FOXO6 [PMID 30165855]; FOXP3 [PMID 18567616, 20145137, 20844194]; FOXS1 [PMID 30165855]; FRAS1 [PMID 30165855]; FREM2 [PMID 30165855]; FRMD4A [PMID 30165855]; FRMD5 [PMID 30165855]; FRMD6 [PMID 30165855]; FRRS1 [PMID 30165855]; FRY [PMID 30165855]; FSCN1 [PMID 30165855]; FSD1 [PMID 30165855]; FSD1L [PMID 30165855]; FSTL1 [PMID 30165855]; FSTL3 [PMID 30165855]; FTH1; FTL [PMID 30165855]; FTSJ1 [PMID 30165855]; FUCA1 [PMID 30165855]; FURIN [PMID 30165855]; FUT3 [PMID 30165855]; FUT4 [PMID 30165855]; FXYD3 [PMID 30165855]; FXYD5 [PMID 30165855]; FZD10 [PMID 30165855].
TGFB1 controls expression of FZD5 [PMID 30165855]; FZD7 [PMID 30165855]; FZD8 [PMID 30165855]; G0S2 [PMID 30165855]; G6PD [PMID 30165855]; GAB3 [PMID 30165855]; GABBR2 [PMID 30165855]; GABRE [PMID 30165855]; GADD45A [PMID 30165855]; GADD45B [PMID 30165855]; GAL [PMID 30165855]; GALK1 [PMID 30165855]; GALNT10 [PMID 30165855]; GALNT12 [PMID 30165855]; GALNT14 [PMID 30165855]; GALNT15 [PMID 30165855]; GALNT16 [PMID 30165855]; GALNT2 [PMID 30165855]; GAMT [PMID 30165855]; GAREM1 [PMID 30165855]; GAREM2 [PMID 30165855]; GARIN5A [PMID 30165855]; GAS1 [PMID 30165855]; GAS2L3 [PMID 30165855]; GAS6 [PMID 30165855].
TGFB1 controls expression of GASK1B [PMID 30165855]; GATA3 [PMID 27783946]; GATM [PMID 30165855]; GBGT1 [PMID 30165855]; GBP2 [PMID 30165855]; GBP4 [PMID 30165855]; GBP6 [PMID 30165855]; GCAT [PMID 30165855]; GCH1 [PMID 30165855]; GCLC [PMID 30165855]; GCNT4 [PMID 30165855]; GDF11 [PMID 30165855]; GDF15 [PMID 30165855]; GDF6 [PMID 30165855]; GDPD3 [PMID 30165855]; GDPD5 [PMID 30165855]; GEM [PMID 30165855]; GFI1 [PMID 21768398]; GFOD1 [PMID 30165855]; GGT5 [PMID 30165855]; GGT6 [PMID 30165855]; GJA5 [PMID 30165855]; GJB2 [PMID 30165855]; GJB4 [PMID 30165855]; GJC1 [PMID 30165855].
TGFB1 controls expression of GJD3 [PMID 30165855]; GK [PMID 30165855]; GLDC [PMID 30165855]; GLI1 [PMID 30165855]; GLI2 [PMID 30165855]; GLIPR1 [PMID 30165855]; GLIS3 [PMID 30165855]; GLRB [PMID 30165855]; GLRX [PMID 20864298]; GLS2 [PMID 30165855]; GLUL [PMID 30165855]; GMPR [PMID 30165855]; GNA12 [PMID 30165855]; GNA15 [PMID 30165855]; GNAO1 [PMID 30165855]; GNB3 [PMID 30165855]; GNB4 [PMID 30165855]; GNG2 [PMID 30165855]; GOLT1A [PMID 30165855]; GOPC [PMID 30165855]; GP1BB [PMID 30165855]; GPC1 [PMID 30165855]; GPC2 [PMID 30165855]; GPC4 [PMID 30165855]; GPC6 [PMID 30165855].
TGFB1 controls expression of GPD1L [PMID 30165855]; GPM6A [PMID 30165855]; GPM6B [PMID 30165855]; GPR132 [PMID 30165855]; GPR135 [PMID 30165855]; GPR157 [PMID 30165855]; GPR160 [PMID 30165855]; GPR161 [PMID 30165855]; GPR162 [PMID 30165855]; GPR173 [PMID 30165855]; GPR176 [PMID 30165855]; GPR3 [PMID 30165855]; GPR4 [PMID 30165855]; GPR68 [PMID 30165855]; GPRC5A [PMID 30165855]; GPRIN1 [PMID 30165855]; GPRIN2 [PMID 30165855]; GPX2 [PMID 30165855]; GPX7 [PMID 30165855]; GRAMD1B [PMID 30165855]; GRAMD1C [PMID 30165855]; GRAMD2A [PMID 30165855]; GRAP2 [PMID 30165855]; GRB10 [PMID 30165855]; GRB7 [PMID 30165855].
TGFB1 controls expression of GREB1 [PMID 30165855]; GREM1 [PMID 30165855]; GRHL1 [PMID 30165855]; GRHL2 [PMID 30165855]; GRHL3 [PMID 30165855]; GRIN2D [PMID 30165855]; GRIN3B [PMID 30165855]; GRK3 [PMID 30165855]; GRK5 [PMID 30165855]; GRTP1 [PMID 30165855]; GSAP [PMID 30165855]; GSDMA [PMID 30165855]; GSDMC [PMID 30165855]; GSE1 [PMID 30165855]; GSR [PMID 30165855]; GSTA4 [PMID 30165855]; GSTM3 [PMID 20864298]; GSTO1 [PMID 20864298]; GUCY1A1 [PMID 30165855]; GUCY1B1 [PMID 30165855]; GYG2 [PMID 30165855]; GZMB [PMID 20145137]; H2AC25 [PMID 30165855]; HADHB [PMID 30165855]; HAP1 [PMID 30165855].
TGFB1 controls expression of HAPLN3 [PMID 30165855]; HAS3 [PMID 30165855]; HCAR2 [PMID 30165855]; HCAR3 [PMID 30165855]; HCN2 [PMID 30165855]; HDAC9 [PMID 30165855]; HDDC3 [PMID 30165855]; HECTD2 [PMID 30165855]; HECW1 [PMID 30165855]; HECW2 [PMID 30165855]; HERPUD1 [PMID 30165855]; HES2 [PMID 30165855]; HES4 [PMID 30165855]; HGF [PMID 15802798]; HHIP [PMID 30165855]; HIC1 [PMID 21768398, 30165855]; HID1 [PMID 30165855]; HIF1A [PMID 32980322]; HIF3A [PMID 30165855]; HINT3 [PMID 30165855]; HIPK2; HK2 [PMID 30165855]; HLA-DPB1 [PMID 30165855]; HLX [PMID 30165855]; HMCN1 [PMID 30165855].
TGFB1 controls expression of HMGA2 [PMID 30165855]; HMGB1; HMGB3 [PMID 30165855]; HMOX1 [PMID 30165855, 32980322]; HMSD [PMID 30165855]; HNRNPA2B1 [PMID 20864298]; HNRNPD [PMID 20864298]; HOGA1 [PMID 30165855]; HOMER3 [PMID 30165855]; HOOK1 [PMID 30165855]; HOXB2 [PMID 30165855]; HOXB3 [PMID 30165855]; HOXB4 [PMID 30165855]; HOXB6 [PMID 30165855]; HOXB7 [PMID 30165855]; HPCAL1 [PMID 30165855]; HPCAL4 [PMID 30165855]; HPGD [PMID 30165855]; HPSE [PMID 30165855]; HRC; HRH1 [PMID 30165855]; HS3ST1 [PMID 30165855]; HS3ST2 [PMID 30165855]; HS3ST6 [PMID 30165855]; HS6ST2 [PMID 30165855].
TGFB1 controls expression of HSBP1L1 [PMID 30165855]; HSD11B2 [PMID 30165855]; HSD17B3 [PMID 30165855]; HSD17B6 [PMID 30165855]; HSD17B8 [PMID 30165855]; HSD3B1; HSD3B7 [PMID 30165855]; HSF2BP [PMID 30165855]; HSH2D [PMID 30165855]; HSP90B1 [PMID 30165855]; HSPA12A [PMID 30165855]; HSPA1A; HSPA1B; HSPA4L [PMID 30165855]; HSPA5 [PMID 30165855, 35961541, 38282657]; HSPB1 [PMID 20864298]; HTR7 [PMID 30165855]; HTRA3 [PMID 30165855]; HYI [PMID 30165855]; ICAM1; ICAM2; ID1 [PMID 30165855]; ID2 [PMID 30165855]; ID3 [PMID 30165855]; IDNK [PMID 30165855].
TGFB1 controls expression of IER3 [PMID 30165855]; IER5L [PMID 30165855]; IFFO2 [PMID 30165855]; IFI30 [PMID 30165855]; IFI35 [PMID 30165855]; IFI44L [PMID 30165855]; IFIH1 [PMID 30165855]; IFIT1 [PMID 30165855]; IFIT2 [PMID 30165855]; IFIT3 [PMID 21768398, 30165855]; IFITM1 [PMID 30165855]; IFITM2 [PMID 30165855]; IFITM3 [PMID 30165855]; IFNE [PMID 30165855]; IGF1R [PMID 30165855]; IGF2 [PMID 30165855]; IGF2BP1 [PMID 30165855]; IGFBP2 [PMID 30165855]; IGFBP3 [PMID 30165855]; IGFBP4 [PMID 30165855]; IGFL2 [PMID 30165855]; IKBIP [PMID 30165855]; IKZF2 [PMID 30165855]; IKZF3 [PMID 27783946]; IL10 [PMID 21693323, 27783946].
TGFB1 controls expression of IL11 [PMID 30165855]; IL17RE [PMID 30165855]; IL1A [PMID 30165855]; IL1B [PMID 30165855]; IL1R1 [PMID 30165855]; IL1RN [PMID 30165855]; IL20RB [PMID 30165855]; IL23R [PMID 27783946]; IL24 [PMID 30165855]; IL31RA [PMID 30165855]; IL32 [PMID 30165855]; IL36RN [PMID 30165855]; IL6 [PMID 20844194]; IL6R [PMID 30165855]; IL7R [PMID 30165855]; ILDR1 [PMID 30165855]; IMPA2 [PMID 30165855]; IMPDH2 [PMID 30165855]; INAVA [PMID 30165855]; INHBA [PMID 30165855]; INHBB [PMID 30165855]; INPP4B [PMID 30165855]; INPP5D [PMID 30165855]; IP6K3 [PMID 30165855]; IPCEF1 [PMID 30165855].
TGFB1 controls expression of IRAG2 [PMID 30165855]; IRAK1BP1 [PMID 30165855]; IRAK2 [PMID 30165855]; IRF1 [PMID 30165855]; IRF2BPL [PMID 30165855]; IRF5 [PMID 30165855]; IRF7 [PMID 30165855]; IRX2 [PMID 30165855]; IRX2-DT [PMID 30165855]; ISYNA1 [PMID 30165855]; ITGA1; ITGA11 [PMID 30165855]; ITGA2 [PMID 30165855]; ITGA4 [PMID 30165855]; ITGA5 [PMID 30165855]; ITGA6 [PMID 30165855]; ITGA9 [PMID 30165855]; ITGAM [PMID 15988048, 16242776]; ITGAV [PMID 30165855]; ITGAX [PMID 15988048]; ITGB1 [PMID 30165855]; ITGB2 [PMID 30165855]; ITGB3 [PMID 30165855]; ITGB4 [PMID 30165855]; ITGB5 [PMID 30165855].
TGFB1 controls expression of ITGB6 [PMID 30165855]; ITGB8 [PMID 30165855]; ITGBL1 [PMID 30165855]; ITPRIP [PMID 30165855]; IVL [PMID 30165855]; IVNS1ABP [PMID 30165855]; IZUMO4 [PMID 30165855]; JAG1 [PMID 30165855]; JAG2 [PMID 30165855]; JAM2 [PMID 30165855]; JARID2 [PMID 30165855]; JCAD [PMID 30165855]; JMJD7 [PMID 30165855]; JUN [PMID 30165855]; JUNB [PMID 30165855]; KANK3 [PMID 30165855]; KANK4 [PMID 30165855]; KAT2B [PMID 30165855]; KATNAL1 [PMID 30165855]; KCNA7 [PMID 30165855]; KCNAB2 [PMID 30165855]; KCNB2 [PMID 30165855]; KCND1 [PMID 30165855]; KCNE5 [PMID 30165855]; KCNH2.
TGFB1 controls expression of KCNH3 [PMID 30165855]; KCNJ12 [PMID 30165855]; KCNJ15 [PMID 30165855]; KCNJ16 [PMID 30165855]; KCNJ2 [PMID 30165855]; KCNJ5 [PMID 30165855]; KCNK15 [PMID 30165855]; KCNK6 [PMID 30165855]; KCNMA1 [PMID 30165855]; KCNN4 [PMID 30165855]; KCNQ1 [PMID 30165855]; KCNS1 [PMID 30165855]; KCTD11 [PMID 30165855]; KDELR3 [PMID 30165855]; KHK [PMID 30165855]; KIAA0319 [PMID 30165855]; KIAA0408 [PMID 30165855]; KIAA1549L [PMID 30165855]; KIAA1755 [PMID 30165855]; KIF12 [PMID 30165855]; KIF21B [PMID 30165855]; KIF3C [PMID 30165855]; KIF5C [PMID 30165855]; KIF9 [PMID 30165855]; KIFC3 [PMID 30165855].
TGFB1 controls expression of KLF10 [PMID 30165855]; KLF11 [PMID 30165855]; KLF15 [PMID 30165855]; KLF5; KLF6 [PMID 30165855]; KLF7 [PMID 30165855]; KLF9 [PMID 30165855]; KLHDC7A [PMID 30165855]; KLHDC8A [PMID 30165855]; KLHDC8B [PMID 30165855]; KLHDC9 [PMID 30165855]; KLHL13 [PMID 30165855]; KLHL4 [PMID 30165855]; KLK10 [PMID 30165855]; KLK7 [PMID 30165855]; KLRC2 [PMID 30165855]; KLRC3 [PMID 30165855]; KRBA1 [PMID 30165855]; KREMEN2 [PMID 30165855]; KRT14 [PMID 30165855]; KRT15 [PMID 30165855]; KRT16 [PMID 30165855]; KRT18 [PMID 35366062]; KRT19 [PMID 30165855]; KRT20 [PMID 21829520].
TGFB1 controls expression of KRT23 [PMID 30165855]; KRT34 [PMID 30165855]; KRT5 [PMID 30165855]; KRT6A [PMID 30165855]; KRT6B [PMID 30165855]; KRT7 [PMID 30165855]; KRT80 [PMID 30165855]; L1CAM [PMID 30165855]; L1TD1 [PMID 30165855]; LAMA1 [PMID 30165855, 38282657]; LAMA3 [PMID 30165855]; LAMA4 [PMID 30165855]; LAMB1 [PMID 30165855]; LAMB3 [PMID 30165855]; LAMC2 [PMID 30165855]; LAMP3 [PMID 30165855]; LAPTM5 [PMID 30165855]; LARGE1 [PMID 30165855]; LBH [PMID 30165855]; LCE3D [PMID 30165855]; LCN2 [PMID 30165855]; LCP1 [PMID 30165855]; LDLRAD3 [PMID 30165855]; LDLRAD4 [PMID 30165855]; LEF1 [PMID 30165855].
TGFB1 controls expression of LFNG [PMID 30165855]; LGALS7B [PMID 30165855]; LGR4 [PMID 30165855]; LHB [PMID 30165855]; LHFPL2 [PMID 30165855]; LHX6 [PMID 30165855]; LIMA1 [PMID 30165855]; LIMCH1 [PMID 30165855]; LIMD2 [PMID 30165855]; LIMK1 [PMID 30165855]; LIPE [PMID 30165855]; LIPG [PMID 30165855]; LIPH [PMID 30165855]; LLGL2 [PMID 30165855]; LMCD1 [PMID 30165855]; LMNB1 [PMID 32980322]; LMO2 [PMID 30165855]; LMO7 [PMID 30165855]; LMOD1 [PMID 30165855]; LNCRNA-ATB [PMID 29113749]; LNX1 [PMID 30165855]; LOX [PMID 30165855]; LOXL1 [PMID 30165855]; LOXL2 [PMID 32613381]; LPAR5 [PMID 30165855].
TGFB1 controls expression of LPCAT2 [PMID 30165855]; LPIN1; LPL [PMID 20206132, 30165855]; LPXN [PMID 30165855]; LRAT [PMID 30165855]; LRATD1 [PMID 30165855]; LRATD2 [PMID 30165855]; LRG1 [PMID 30165855]; LRIG1 [PMID 30165855]; LRP12 [PMID 30165855]; LRP3 [PMID 30165855]; LRRC17 [PMID 30165855]; LRRC26 [PMID 30165855]; LRRC75A [PMID 30165855]; LRRC75B [PMID 30165855]; LRRC8B [PMID 30165855]; LRRC8C [PMID 30165855]; LRRC8D [PMID 30165855]; LRRN1 [PMID 30165855]; LSP1 [PMID 30165855]; LTBP1 [PMID 30165855]; LTBP2 [PMID 30165855]; LTBP4 [PMID 30165855]; LTC4S [PMID 30165855]; LXN [PMID 30165855].
TGFB1 controls expression of LY6E [PMID 30165855]; LYL1 [PMID 30165855]; LYPD6B [PMID 30165855]; LZTFL1 [PMID 21768398]; MAB21L4 [PMID 30165855]; MACC1 [PMID 30165855]; MAF [PMID 30165855]; MAFF [PMID 30165855]; MAGED2 [PMID 30165855]; MAGEE1 [PMID 30165855]; MAL2 [PMID 30165855]; MAMDC2 [PMID 30165855]; MAML2 [PMID 30165855]; MAN1A1 [PMID 30165855]; MANF [PMID 30165855]; MANSC1 [PMID 30165855]; MAOA [PMID 30165855]; MAOB [PMID 30165855]; MAP1B [PMID 30165855]; MAP2 [PMID 30165855]; MAP2K6 [PMID 30165855]; MAP3K1; MAP3K5 [PMID 30165855]; MAP7D2 [PMID 30165855]; MAPK1 [PMID 35142421].